Pathway figure: Genomics-based metabolic model of dissimilatory phosphite oxidation coupled to CO2 reduction in Ca
Paper: Metagenomics-guided analysis of microbial chemolithoautotrophic phosphite oxidation yields evidence of a seventh natural CO2 fixation pathway. Israel A. Figueroa, et al. Proc Natl Acad Sci U S A. 2018 Jan 2;115(1):E92-E101. PMC5776814, F6

Caption: Genomics-based metabolic model of dissimilatory phosphite oxidation coupled to CO2 reduction in Ca. Phosphitivorax anaerolimi Phox-21. Dotted lines denote putative mechanisms based on physiological and genomic observations that have yet to be confirmed by direct biochemical evidence. Dissimilatory phosphite oxidation proteins: PtdC, phosphite transporter; PtdF, nucleoside-diphosphate-sugar epimerase; PtdH, radical SAM superfamily enzyme; PtdI, hypothetical protein; PtxD, phosphite dehydrogenase. Ion motive force and reducing equivalents proteins: ATPase, ATP synthase complex; NfnAB, NAD-dependent ferredoxin:NADP oxidoreductase; Rnf, sodium-translocating ferredoxin:NAD oxidoreductase complex. Inorganic carbon assimilation (reductive glycine pathway) proteins: FdhAB, NADP-dependent formate dehydrogenase; Fhs, formate:THF ligase; FolD, methenyl-THF cyclohydrolase/methylene-THF dehydrogenase; GCV, glycine cleavage system (GcvH, lipoate-binding protein; GcvP, glycine dehydrogenase; GcvT, aminomethyltransferase; Lpd, dihydrolipoyl dehydrogenase); GlyA, serine hydroxymethyltransferase; SdaA, serine deaminase.
